Pathway figure: Molecular Insights on Signaling Cascades in Breast Cancer: A Comprehensive Review
Paper: Molecular Insights on Signaling Cascades in Breast Cancer: A Comprehensive Review. Venketesh K. Panda, et al. Cancers (Basel). 2025 Jan;17(2). PMC11763662, F5
Text mining of the figure suggests these Homo sapiens genes: HK2, PFKP, TGFB1, TGFBR2, IL15RA, STAT3, SAMD3, JAK2, CX3CL1, CXCL1, SOX2, ZEB1, CD163, NANOG, CCL2, HLF

Caption: Illustration depicting molecular crosstalk between TAMs and cancer cells via various signaling pathways in promoting breast tumor development and metastasis
